Possible Homo sapiens genes, matched automatically to the figure's text: ANGPT2, VPS51, ANGPT1, TM7SF2, FOXO1, TIE1, AKT1, AKT2, AKT3, TEK, PIK3CA, PIK3CB, PIK3CD, PIK3CG, PIK3R3, PIK3R4, PIK3R5, PIK3R6, PIK3R1, PIK3R2

Caption: Angiopoietin-TIE signaling under normal conditions and inflammation. (a) Under normal conditions, when ANG2 expression is low, ANG2 is stored in Weibel–Palade bodies. ANG1, which dominates ANG2 levels, binds to and activates TIE2. Along with co-receptor TIE1, TIE2 is phosphorylated (p-TIE2), which in turn activates phosphoinositide 3-kinase (PI3K/AKT) signaling. Phosphorylated AKT inactivates the forkhead transcription factor (FOXO1) via nuclear exclusion, inhibiting further ANG2 expression. As a result, vessel quiescence and vascular stability are maintained. (b) In inflammation, ANG2 is upregulated and competes with ANG1 for TIE2 receptor binding. The ectodomain of co-receptor TIE1 is cleaved leading to p-TIE2 suppression and PI3K/AKT inactivation. Consequently, activated FOXO1 increases ANG2 expression, which sustains positive feedback of TIE2 signaling suppression and ultimately contributes to vascular destabilization and leakage.
Paper: The Angiopoietin-2 and TIE Pathway as a Therapeutic Target for Enhancing Antiangiogenic Therapy and Immunotherapy in Patients with Advanced Cancer. Alessandra Leong, et al. Int J Mol Sci. 2020 Nov;21(22):8689. PMC7698611, F2
Pathway figure: Angiopoietin-TIE signaling under normal conditions and inflammation
